Protein-N-omega-dimethyl-arginine (cpd36301) in ModelSEED biochemistry

formula C8H18N4OR2, charge 2; SMILES *[NH2+][C@@H](CCC[NH+]=C(N)N(C)C)C(*)=O

Synonyms: N(5)-((dimethylamino)iminomethyl)-L-ornithine residue(1+); N(5)-((dimethylamino)iminomethyl)-L-ornithine(1+) residue; N(5)-(N,N-dimethylcarbamimidoyl)-L-ornithine residue(1+); N(5)-(N,N-dimethylcarbamimidoyl)-L-ornithine(1+) residue; N(5)-[(dimethylamino)(imino)methyl]-L-ornithine residue(1+); N(G),N(G)-dimethylarginine residue(1+); N(G),N(G)-dimethylarginine(1+) residue; N(G)-dimethylarginine residue(1+)

MetaCyc Protein-N-omega-dimethyl-arginine; ChEBI 61897

Formed in:
- S-Adenosyl-L-methionine + Cytochrome-c-N-O-methyl-arginines <=> S-Adenosyl-homocysteine + H+ + Protein-N-omega-dimethyl-arginine (rxn42619)
- 2 S-Adenosyl-L-methionine + Protein-L-Arginines <=> 2 S-Adenosyl-homocysteine + 2 H+ + Protein-N-omega-dimethyl-arginine (rxn47460, EC 2.1.1.319)
Consumed in:
- O2 + 2-Oxoglutarate + Protein-N-omega-dimethyl-arginine <=> CO2 + Succinate + Formaldehyde + Cytochrome-c-N-O-methyl-arginines (rxn57027)
- 2 O2 + 2 2-Oxoglutarate + Protein-N-omega-dimethyl-arginine <=> 2 CO2 + 2 Succinate + 2 Formaldehyde + Protein-L-Arginines (rxn58583)